Relations of Homo sapiens TTN in Comparative Toxicogenomics Database, through Pathway Commons
Gene-to-gene relations here were derived automatically, often by joining two papers through a shared chemical. They need not mean that one gene acts on the other.

TTN has its state changed by CXCL8 [PMID 25435355, 28238931]; HSPA1A [PMID 25435355, 31730894].
TTN is affected by 17beta-hydroxy-5alpha-androstan-3-one [PMID 29581250]; 2,2',4,4'-Tetrabromodiphenyl ether [PMID 31675489]; CGP 52608 [PMID 28238834]; Dioxins [PMID 30477169]; O-methyleugenol [PMID 32234424]; S-(1,2-dichlorovinyl)-L-cysteine [PMID 35811015]; T-2 toxin [PMID 34581912]; aflatoxin B1 [PMID 27153756, 30157460]; benzo[a]pyrene [PMID 22228805, 25435355, 27901495, 32234424]; bisphenol A [PMID 31675489, 37567409]; caffeine [PMID 35688186]; cinnamaldehyde [PMID 19000754]; copper(II) sulfate [PMID 19549813]; coumarin [PMID 35688186]; cylindrospermopsin [PMID 24921660]; dioxygen [PMID 35883890]; diuron [PMID 35967413]; doxorubicin [PMID 22532871, 29803840]; entinostat [PMID 27188386]; hydrogen peroxide [PMID 18951874]; ivermectin [PMID 32959892]; lipopolysaccharide [PMID 35811015]; methylmercury chloride [PMID 28001369]; microcystin-LR [PMID 29518473, 37342990]; nickel atom [PMID 24768652].
TTN is affected by nitrogen dioxide [PMID 27206323]; quercetin [PMID 19207037]; ribonucleotide; sodium arsenite [PMID 28229933, 29301061, 33939924, 36209798]; sunitinib [PMID 31533062]; theophylline [PMID 18951874]; triclosan [PMID 30510588]; valproic acid [PMID 29154799].
TTN is in a complex with CAPRIN1; RORA.